MNXR163385: (R)-lactate:quinone 2-oxidoreductase

Reaction: (R)-lactate + Quinone = pyruvate + a quinol
Not balanced or not checked.
Compounds:
- (R)-lactate (MNXM1371362; chebi:16004), C3H5O3, charge -1, SMILES C[C@@H](O)C(=O)[O-]
- Quinone (MNXM1776; keggC:C15602)
- pyruvate (MNXM23; chebi:15361), C3H3O3, charge -1, SMILES CC(=O)C(=O)[O-]
- a quinol (MNXM4100; metacycM:Reduced-Quinones), C6H2O2*4, charge 0, SMILES [*]C1=C([*])C(O)=C([*])C([*])=C1O
EC numbers: 1.1.5.12 (D-lactate dehydrogenase (quinone))

The same reaction in each source database:
- KEGG R11591 ((R)-lactate:quinone 2-oxidoreductase): (R)-Lactate + Quinone <=> Pyruvate + Hydroquinone
